Reaction: 3 H+ + 3 NADPH + 3 O2 + Androst-4-ene-3,17-dione <-> 4 H2O + 3 NADP+ + Formate + Estrone (SABIO-RK)

Homo sapiens: unspecific monooxygenase (EC 1.14.14.1).
  NADPH + Androst-4-ene-3,17-dione + H+ + O2 => Formate + H2O + NADP+ + Estrone; rate law Competitive inhibition; pH 7.4, 37 °C; concentration(Androst-4-ene-3,17-dione) 3e-07 M, Ki(4beta-Methylandrost-5-ene) 2.1e-07 M, IC50(4beta-Methylandrost-5-ene) 1.8e-06 M, Vmax 2.083e-09 mol s^-1 g^-1, Km(Androst-4-ene-3,17-dione) 3.3e-08 M
  O2 + H+ + Androst-4-ene-3,17-dione + NADPH => H2O + Estrone + Formate + NADP+; rate law Competitive inhibition; pH 7.4, 37 °C; Km(Androst-4-ene-3,17-dione) 3.3e-08 M, concentration(Androst-4-ene-3,17-dione) 3e-07 M, IC50(4beta-Ethylandrost-5-ene) 4.5e-06 M, Vmax 2.083e-09 mol s^-1 g^-1, Ki(4beta-Ethylandrost-5-ene) 5.4e-07 M
  Androst-4-ene-3,17-dione + H+ + O2 + NADPH => Formate + Estrone + H2O + NADP+; rate law Competitive inhibition; pH 7.4, 37 °C; Vmax 2.083e-09 mol s^-1 g^-1, Ki(4beta-Propylandrost-5-ene) 6.4e-07 M, IC50(4beta-Propylandrost-5-ene) 5.5e-06 M, concentration(Androst-4-ene-3,17-dione) 3e-07 M, Km(Androst-4-ene-3,17-dione) 3.3e-08 M
  O2 + Androst-4-ene-3,17-dione + H+ + NADPH => NADP+ + Formate + Estrone + H2O; rate law Competitive inhibition; pH 7.4, 37 °C; Ki(4-Acetateandrost-4-ene) 6e-08 M, concentration(Androst-4-ene-3,17-dione) 3e-07 M, Vmax 2.083e-09 mol s^-1 g^-1, IC50(4-Acetateandrost-4-ene) 6.6e-07 M, Km(Androst-4-ene-3,17-dione) 3.3e-08 M
  O2 + NADPH + H+ + Androst-4-ene-3,17-dione => NADP+ + Estrone + H2O + Formate; rate law Noncompetitive inhibition; pH 7.4, 37 °C; concentration(Androst-4-ene-3,17-dione) 3e-07 M, Vmax 2.083e-09 mol s^-1 g^-1, IC50(4-Acetoxy-19-hydroxyandrost-4-ene) 3.6e-06 M, Ki(4-Acetoxy-19-hydroxyandrost-4-ene) 7e-07 M, Km(Androst-4-ene-3,17-dione) 3.3e-08 M
  O2 + Androst-4-ene-3,17-dione + NADPH + H+ => H2O + Formate + NADP+ + Estrone; rate law Competitive inhibition; pH 7.4, 37 °C; Vmax 2.083e-09 mol s^-1 g^-1, Km(Androst-4-ene-3,17-dione) 3.3e-08 M, concentration(Androst-4-ene-3,17-dione) 3e-07 M, IC50(4-Butylateandrost-4-ene) 1.5e-06 M, Ki(4-Butylateandrost-4-ene) 1.7e-07 M
  O2 + H+ + NADPH + Androst-4-ene-3,17-dione => Estrone + NADP+ + H2O + Formate; rate law Competitive inhibition; pH 7.4, 37 °C; concentration(Androst-4-ene-3,17-dione) 3e-07 M, Ki(4-Hexonateandrost-4-ene) 3.6e-07 M, Vmax 2.083e-09 mol s^-1 g^-1, Km(Androst-4-ene-3,17-dione) 3.3e-08 M, IC50(4-Hexonateandrost-4-ene) 1.8e-06 M
  H+ + O2 + Androst-4-ene-3,17-dione + NADPH => Formate + NADP+ + H2O + Estrone; rate law Competitive inhibition; pH 7.4, 37 °C; Km(Androst-4-ene-3,17-dione) 3.3e-08 M, IC50(4-Benzoateandrost-4-ene) 6.4e-07 M, Vmax 2.083e-09 mol s^-1 g^-1, concentration(Androst-4-ene-3,17-dione) 3e-07 M, Ki(4-Benzoateandrost-4-ene) 7e-08 M
  Androst-4-ene-3,17-dione + O2 + H+ + NADPH => H2O + Formate + NADP+ + Estrone; rate law Competitive inhibition; pH 7.4, 37 °C; IC50(10beta-Methyl-5alpha-androst-4-one) 2.4e-06 M, Km(Androst-4-ene-3,17-dione) 3.3e-08 M, Ki(10beta-Methyl-5alpha-androst-4-one) 2.3e-07 M, concentration(Androst-4-ene-3,17-dione) 3e-07 M, Vmax 2.083e-09 mol s^-1 g^-1
  H+ + NADPH + Androst-4-ene-3,17-dione + O2 => H2O + Formate + NADP+ + Estrone; rate law Michaelis-Menten; pH 7.4, 37 °C; Vmax 2.083e-09 mol s^-1 g^-1, concentration(Androst-4-ene-3,17-dione) 0 to 3e-07 M, Km(Androst-4-ene-3,17-dione) 3.3e-08 M
  O2 + NADPH + Androst-4-ene-3,17-dione + H+ => Estrone + Formate + NADP+ + H2O; rate law Competitive inhibition; pH 7.4, 37 °C; Ki(Androst-4-ene-17-one) 6.8e-09 M, IC50(Androst-4-ene-17-one) 6e-08 M, Km(Androst-4-ene-3,17-dione) 3.3e-08 M, concentration(Androst-4-ene-3,17-dione) 3e-07 M, Vmax 2.083e-09 mol s^-1 g^-1
  H+ + O2 + NADPH + Androst-4-ene-3,17-dione => NADP+ + Formate + Estrone + H2O; rate law Competitive inhibition; pH 7.4, 37 °C; concentration(Androst-4-ene-3,17-dione) 3e-07 M, IC50(Androst-5-ene-17-one) 6.6e-07 M, Km(Androst-4-ene-3,17-dione) 3.3e-08 M, Ki(Androst-5-ene-17-one) 1.2e-07 M, Vmax 2.083e-09 mol s^-1 g^-1
  H+ + O2 + Androst-4-ene-3,17-dione + NADPH => Formate + Estrone + NADP+ + H2O; rate law Competitive inhibition; pH 7.4, 37 °C; Vmax 2.083e-09 mol s^-1 g^-1, Ki(4beta-Hydroxyandrost-5-ene-17-one) 2.5e-08 M, concentration(Androst-4-ene-3,17-dione) 3e-07 M, Km(Androst-4-ene-3,17-dione) 3.3e-08 M, IC50(4beta-Hydroxyandrost-5-ene-17-one) 2.8e-07 M
Homo sapiens: aromatase (EC 1.14.14.14), CYP19A1 (P11511). Source: Probing the active site of aromatase with 2-methyl-substituted androstenedione analogs (PMID 12906935).
  Androst-4-ene-3,17-dione + NADPH + O2 + H+ => Formate + H2O + NADP+ + Estrone; tissue placenta; inhibited by 2,2-Dimethylandrost-4-ene-3,17-dione; rate law Competitive inhibition; pH 7.5, 37 °C; Km(Androst-4-ene-3,17-dione) 3.3e-08 M, Vmax 2.083e-09 mol s^-1 g^-1, concentration(Androst-4-ene-3,17-dione) 3e-07 M, concentration(NADPH) 0.0002 M, Ki(2,2-Dimethylandrost-4-ene-3,17-dione) 8.8e-09 ± 3.3e-10 M, IC50(2,2-Dimethylandrost-4-ene-3,17-dione) 8.9e-08 ± 7e-09 M
  O2 + H+ + NADPH + Androst-4-ene-3,17-dione => NADP+ + H2O + Formate + Estrone; tissue placenta; inhibited by 2,2-Dimethyl-19-hydroxyandrost-4-ene-3,17-dione; rate law Competitive inhibition; pH 7.5, 37 °C; concentration(Androst-4-ene-3,17-dione) 3e-07 M, Vmax 2.083e-09 mol s^-1 g^-1, Ki(2,2-Dimethyl-19-hydroxyandrost-4-ene-3,17-dione) 6.7e-07 ± 7.4e-08 M, concentration(NADPH) 0.0002 M, IC50(2,2-Dimethyl-19-hydroxyandrost-4-ene-3,17-dione) 5.1e-06 ± 2.6e-07 M, Km(Androst-4-ene-3,17-dione) 3.3e-08 M
  H+ + Androst-4-ene-3,17-dione + NADPH + O2 => Estrone + H2O + NADP+ + Formate; tissue placenta; inhibited by 2,2-Dimethyl-19-oxoandrost-4-ene-3,17-dione; rate law Competitive inhibition; pH 7.5, 37 °C; concentration(Androst-4-ene-3,17-dione) 3e-07 M, Km(Androst-4-ene-3,17-dione) 3.3e-08 M, concentration(NADPH) 0.0002 M, IC50(2,2-Dimethyl-19-oxoandrost-4-ene-3,17-dione) 6e-07 ± 2e-08 M, Ki(2,2-Dimethyl-19-oxoandrost-4-ene-3,17-dione) 6.6e-08 ± 4.1e-09 M, Vmax 2.083e-09 mol s^-1 g^-1
  O2 + NADPH + Androst-4-ene-3,17-dione + H+ => Formate + H2O + NADP+ + Estrone; tissue placenta; inhibited by 2beta-Methylandrost-4-ene-3,17-dione; rate law Competitive inhibition; pH 7.5, 37 °C; concentration(NADPH) 0.0002 M, Km(Androst-4-ene-3,17-dione) 3.3e-08 M, Vmax 2.083e-09 mol s^-1 g^-1, concentration(Androst-4-ene-3,17-dione) 3e-07 M, Ki(2beta-Methylandrost-4-ene-3,17-dione) 2.2e-08 ± 2.1e-09 M, IC50(2beta-Methylandrost-4-ene-3,17-dione) 2.5e-07 ± 2e-08 M
  H+ + O2 + NADPH + Androst-4-ene-3,17-dione => Estrone + Formate + NADP+ + H2O; tissue placenta; inhibited by 2alpha-Methylandrost-4-ene-3,17-dione; rate law Competitive inhibition; pH 7.5, 37 °C; concentration(Androst-4-ene-3,17-dione) 3e-07 M, Ki(2alpha-Methylandrost-4-ene-3,17-dione) 5.5e-08 ± 2.4e-09 M, concentration(NADPH) 0.0002 M, Km(Androst-4-ene-3,17-dione) 3.3e-08 M, IC50(2alpha-Methylandrost-4-ene-3,17-dione) 6.9e-07 ± 9e-08 M, Vmax 2.083e-09 mol s^-1 g^-1
  H+ + O2 + NADPH + Androst-4-ene-3,17-dione => Formate + H2O + Estrone + NADP+; tissue placenta; inhibited by 2alpha-Methyl-19-hydroxyandrost-4-ene-3,17-dione; rate law Competitive inhibition; pH 7.5, 37 °C; Ki(2alpha-Methyl-19-hydroxyandrost-4-ene-3,17-dione) 1.2e-06 ± 9e-08 M, concentration(NADPH) 0.0002 M, IC50(2alpha-Methyl-19-hydroxyandrost-4-ene-3,17-dione) 1.1e-05 ± 8e-07 M, Km(Androst-4-ene-3,17-dione) 3.3e-08 M, Vmax 2.083e-09 mol s^-1 g^-1, concentration(Androst-4-ene-3,17-dione) 3e-07 M
  Androst-4-ene-3,17-dione + H+ + NADPH + O2 => Formate + H2O + NADP+ + Estrone; tissue placenta; inhibited by 2alpha-Methyl-19-oxoandrost-4-ene-3,17-dione; rate law Competitive inhibition; pH 7.5, 37 °C; Km(Androst-4-ene-3,17-dione) 3.3e-08 M, concentration(Androst-4-ene-3,17-dione) 3e-07 M, concentration(NADPH) 0.0002 M, Vmax 2.083e-09 mol s^-1 g^-1, IC50(2alpha-Methyl-19-oxoandrost-4-ene-3,17-dione) 1.2e-05 ± 2.4e-06 M, Ki(2alpha-Methyl-19-oxoandrost-4-ene-3,17-dione) 1.69e-06 ± 1.46e-07 M
  O2 + Androst-4-ene-3,17-dione + NADPH + H+ => NADP+ + H2O + Formate + Estrone; tissue placenta; inhibited by 2-Methylene-androst-4-ene-3,17-dione; rate law Competitive inhibition; pH 7.5, 37 °C; concentration(Androst-4-ene-3,17-dione) 3e-07 M, Km(Androst-4-ene-3,17-dione) 3.3e-08 M, IC50(2-Methylene-androst-4-ene-3,17-dione) 5.5e-07 ± 2e-08 M, Vmax 2.083e-09 mol s^-1 g^-1, Ki(2-Methylene-androst-4-ene-3,17-dione) 6.8e-08 ± 3.7e-09 M, concentration(NADPH) 0.0002 M
  O2 + NADPH + Androst-4-ene-3,17-dione + H+ => H2O + Formate + NADP+ + Estrone; tissue placenta; rate law Michaelis-Menten; pH 7.5, 37 °C; Km(Androst-4-ene-3,17-dione) 3.3e-08 M, Vmax 2.083e-09 mol s^-1 g^-1, concentration(NADPH) 0.0002 M, concentration(Androst-4-ene-3,17-dione) 0 to 2e-06 M
Homo sapiens: aromatase (EC 1.14.14.14), CYP19A1 (P11511). Source: A site-directed mutagenesis study of human placental aromatase (PMID 1730667).
  NADPH + O2 + Androst-4-ene-3,17-dione + H+ => Formate + Estrone + H2O + NADP+; tissue placenta; recombinant; Km(Androst-4-ene-3,17-dione) 6.13e-08 ± 1.09e-08 M, Vmax 1.531e-11 ± 1.972e-12 mol s^-1 g^-1
  Androst-4-ene-3,17-dione + NADPH + H+ + O2 => Formate + H2O + NADP+ + Estrone; tissue placenta
  H+ + NADPH + O2 + Androst-4-ene-3,17-dione => Estrone + Formate + NADP+ + H2O; tissue placenta
  O2 + NADPH + Androst-4-ene-3,17-dione + H+ => Formate + NADP+ + H2O + Estrone; tissue placenta; recombinant; Km(Androst-4-ene-3,17-dione) 6.15e-08 ± 1.05e-08 M, Vmax 1.192e-11 ± 9.444e-13 mol s^-1 g^-1
  H+ + NADPH + Androst-4-ene-3,17-dione + O2 => NADP+ + Formate + H2O + Estrone; tissue placenta
  H+ + O2 + NADPH + Androst-4-ene-3,17-dione => Estrone + Formate + H2O + NADP+; tissue placenta
  NADPH + Androst-4-ene-3,17-dione + O2 + H+ => H2O + Estrone + Formate + NADP+; tissue placenta
  NADPH + H+ + O2 + Androst-4-ene-3,17-dione => NADP+ + Formate + Estrone + H2O; tissue placenta
Homo sapiens: aromatase (EC 1.14.14.14), CYP19A1 (P11511). Source: Impact of R264C and R264H polymorphisms in human aromatase function (PMID 27702664).
  O2 + H+ + NADPH + Androst-4-ene-3,17-dione => NADP+ + Formate + Estrone + H2O
  O2 + H+ + NADPH + Androst-4-ene-3,17-dione => Formate + Estrone + H2O + NADP+
  H+ + NADPH + O2 + Androst-4-ene-3,17-dione => H2O + NADP+ + Estrone + Formate